Pathway figure: Roles of ZBTB proteins in B-cell development, differentiation, and function
Paper: Regulation of the Development and Function of B Cells by ZBTB Transcription Factors. Can Zhu, et al. Front Immunol. 2018;9:580. PMC5869932, F2
Text mining of the figure suggests these Homo sapiens genes: ZBTB32, PC, ZBTB20, BCL6, ZBTB7A, ZBTB17, ZBTB1, ZBTB24, PREB, IL7R, TP53, EBF1, BCL2, PAX5, PRDM1, IRF4

Caption: Roles of ZBTB proteins in B-cell development, differentiation, and function. (A) A schematic view of the stages most affected by ZBTB proteins along the B-cell development program. ZBTB7A, ZBTB17, ZBTB1, and BCL6 regulate early B-cell development in the bone marrow, while ZBTB7A, BCL6, ZBTB17, ZBTB1, ZBTB20, ZBTB24, and ZBTB32 function in mature B-cell compartments. Positive/negative regulators are indicated in red/blue, respectively. (B) Regulation of the IL-7R signaling pathway by ZBTB17 in pre-pro-B cells. ZBTB17 plays a dual role by inducing BCL2 while repressing SOCS-1. (C) Transcriptional regulation of genes important for the GC-B or plasma cell (PC) development. Dotted lines represent data obtained in cell lines, and the in vivo functional relevance remains to be confirmed. Tran-B, transitional B cells; LL-PC, long-lived PC.
